Reactions with no subsystem in Mycobacterium tuberculosis H37Rv (part 1 of 4)
Subsystem of OptFlux repository model GSMN-TB, a genome-scale metabolic model of Mycobacterium tuberculosis H37Rv. It holds 723 reactions and 707 genes.

- F1P → DHAP + T3 in the cytosol. R8, encoded by fba [Rv0363c].
- FDP ⇌ DHAP + G3P in the cytosol. R44, encoded by fba [Rv0363c].
- DHAP ⇌ G3P in the cytosol. R45, encoded by tpi [Rv1438].
- G3P + NAD + PI ⇌ 13PDG + NADH in the cytosol. R46, encoded by gap [Rv1436].
- 13PDG + ADP ⇌ 3PG + ATP in the cytosol. R48, encoded by pgk [Rv1437].
- 3PG ⇌ 2PG in the cytosol. R49, encoded by gpm2 [Rv3214] or gpm1 [Rv0489].
- 2PG ⇌ PEP in the cytosol. R50, encoded by eno [Rv1023].
- PEP + ADP → ATP + PYR in the cytosol. R51, encoded by pykA [Rv1617].
- LIPO + PYR + 0.001 THI → ADLIPO + CO2 in the cytosol. R52, encoded by aceE [Rv2241].
- ADLIPO + COA ⇌ ACCOA + DLIPO in the cytosol. R53, encoded by dlaT [Rv2215].
- OA + ACCOA → CIT + COA in the cytosol. R55, encoded by gltA2 [Rv0896] or citA [Rv0889c] or prpC [Rv1131].
- CIT ⇌ CISACONITATE in the cytosol. R56, encoded by acn [Rv1475c].
- CISACONITATE ⇌ ICIT in the cytosol. R57, encoded by acn [Rv1475c].
- ICIT + NADP → AKG + NADPH + CO2 in the cytosol. R58, encoded by icd1 [Rv3339c] or icd2 [Rv0066c].
- AKG → SUCCSAL + CO2 in the cytosol. R61, encoded by Rv1248c or menD [Rv0555].
- GABA + AKG ⇌ SUCCSAL + GLU in the cytosol. R136, encoded by gabT [Rv2589].
- GLU → GABA + CO2 in the cytosol. R135, encoded by gadB [Rv3432c].
- ILE + AKG ⇌ GLU + OMVAL in the cytosol. R149, encoded by ilvE [Rv2210c].
- TYR + AKG ⇌ 4HPP + GLU in the cytosol. R190, encoded by aspB [Rv3565] or aspC [Rv0337c].
- 4HPP + O2 → HOMOGEN + CO2 in the cytosol. R191, encoded by MT1364.
- HOMOGEN + O2 → MACAC in the cytosol. R192, encoded by unknown gene.
- MACAC ⇌ FUACAC in the cytosol. R193, encoded by unknown gene.
- FUACAC → FUM + ACTAC in the cytosol. R194, encoded by unknown gene.
- ACTAC + COA + ATP → AMP + AACCOA + PPi in the cytosol. R166, encoded by unknown gene.
- SUCCOA + ACTAC ⇌ SUCC + AACCOA in the cytosol. R167, encoded by scoA [Rv2504c] and scoB [Rv2503c].
- SUCCOA + ADP + PI ⇌ SUCC + COA + ATP in the cytosol. R63, encoded by sucD [Rv0952] and sucC [Rv0951].
- MK + SUCC ⇌ MKH2 + FUM in the cytosol. R122, encoded by sdhA [Rv3318] and sdhB [Rv3319] and sdhC [Rv3316] and sdhD [Rv3317].
- FUM ⇌ MAL in the cytosol. R64, encoded by fum [Rv1098c].
- MAL + NAD ⇌ OA + NADH in the cytosol. R65, encoded by mdh [Rv1240].
- PROPIONYLCOA + OA → 2METHYLCITRATE + COA in the cytosol. R82, encoded by prpC [Rv1131].
- 2METHYLCITRATE → 2METHYLCISACONITATE in the cytosol. R83, encoded by prpD [Rv1130].
- 2METHYLCISACONITATE → METHYLISOCITRATE in the cytosol. R84, encoded by acn [Rv1475c].
- METHYLISOCITRATE → SUCC + PYR in the cytosol. R85, encoded by icl1 [Rv0467] or (aceAa [Rv1915] and aceAb [Rv1916]).
- PYR + ATP + PI → PEP + AMP + PPi in the cytosol. R69, encoded by ppdK [Rv1127c].
- GDP + PEP + CO2 ⇌ OA + GTP in the cytosol. R101, encoded by pckA [Rv0211].
- OA + GLU ⇌ ASP + AKG in the cytosol. R225, encoded by aspB [Rv3565] or aspC [Rv0337c].
- HYDROXYGLU + AKG → HYDROXYAKG + GLU in the cytosol. R140, encoded by unknown gene.
- AKG + PHE ⇌ PHPYR + GLU in the cytosol. R195, encoded by aspB [Rv3565] or aspC [Rv0337c].
- GLU + NH3 + ATP → GLN + ADP + PI in the cytosol. R196, encoded by glnA1 [Rv2220] or glnA3 [Rv1878] or glnA4 [Rv2860c].
- GLN + AKG + NADH ⇌ 2 GLU + NAD in the cytosol. R197, encoded by gltB [Rv3859c] and gltD [Rv3858c].
- NH3 + AKG + NADPH ⇌ GLU + NADP in the cytosol. R198, encoded by gdh [Rv2476c].
- GLU + ATP → GLUP + ADP in the cytosol. R199, encoded by proB [Rv2439c].
- NADPH + GLUP → GLUGSAL + NADP + PI in the cytosol. R200, encoded by proA [Rv2427c].
- GLUGSAL ⇌ P5C in the cytosol. R201, encoded by unknown gene.
- P5C + NAD → HYDROXYGLU + NADH in the cytosol. R139, encoded by rocA [Rv1187].
- P5C + NAD → GLU + NADH in the cytosol. R142, encoded by rocA [Rv1187].
- GLU + ACCOA ⇌ NAGLU + COA in the cytosol. R203, encoded by argA [Rv2747].
- NAGLU + ATP → NAGLUP + ADP in the cytosol. R204, encoded by argB [Rv1654].
- NADPH + NAGLUP → NAGLUS + NADP + PI in the cytosol. R205, encoded by argC [Rv1652].
- NAGLUS + GLU → NAORN + AKG in the cytosol. R206, encoded by argD [Rv1655].
- ORN + AKG → GLUGSAL + GLU in the cytosol. R144, encoded by Rv2321c or Rv2322c.
- NAORN + GLU ⇌ NAGLU + ORN in the cytosol. R207, encoded by argJ [Rv1653].
- CAP + ORN → PI + CITR in the cytosol. R145, encoded by argF [Rv1656].
- ASP + CITR + ATP → AMP + ARGSUCC + PPi in the cytosol. R209, encoded by argG [Rv1658].
- ARGSUCC → ARG + FUM in the cytosol. R210, encoded by argH [Rv1659].
- ARG → NH3 + CITR in the cytosol. R143, encoded by arcA [Rv1001].
- 0.389 ILE + 0.832 VAL + 0.173 MET + 1.324 ALA + 0.208 HIS + 0.192 LYS + 0.899 LEU + 0.696 ARG + 0.537 ASP + 0.541 SER + 0.429 GLU + 0.283 GLN + 0.556 THR + 0.132 TRP + 0.187 TYR + 0.094 CYS + 0.213 ASN + 40.74 ATP + 0.958 GLY + 0.56 PRO + 0.26 PHE → Protein in the cytosol. PROT, encoded by unknown gene.
- 0.214 Protein + 0.036 RNA + 0.022 DNA + 0.05 SMALLMOLECULES + 0.006 PE + 0.016 TAGbio + 0.04 PIMS + 0.186 LAM + 0.208 MAPC + 0.035 P-L-GLX + 47 ATP → BIOMASS + 47 ADP + 47 PI in the cytosol. BIOMASSe, encoded by unknown gene.
- FAD + SUCC ⇌ FADH2 + FUM in the cytosol. R123, encoded by (sdhA [Rv3318] and sdhB [Rv3319] and sdhC [Rv3316] and sdhD [Rv3317]) or (frdA [Rv1552] and frdB [Rv1553] and frdC [Rv1554] and frdD [Rv1555]).
- SAICAR ⇌ FUM + AICAR in the cytosol. R320, encoded by purB [Rv0777].
- FTHF + AICAR ⇌ PRFICA + THF in the cytosol. R321, encoded by purH [Rv0957].
- PRFICA ⇌ IMP in the cytosol. R322, encoded by purH [Rv0957].
- ASP + IMP + GTP → GDP + ASUC + PI in the cytosol. R349, encoded by purA [Rv0357c].
- ASUC ⇌ FUM + AMP in the cytosol. R350, encoded by purB [Rv0777].
- ASP + FUM → SUCC + ISUCC in the cytosol. R362, encoded by nadB [Rv1595].
- ISUCC → OA + NH3 in the cytosol. R175, encoded by unknown gene.
- DHAP + ISUCC → QA + PI in the cytosol. R364, encoded by nadA [Rv1594].
- QA + PRPP → NACN + PPi + CO2 in the cytosol. R365, encoded by nadC [Rv1596].
- NACN + ATP → NAAD + PPi in the cytosol. R368, encoded by nadD [Rv2421c].
- NH3 + NAAD + ATP → AMP + NAD + PPi in the cytosol. R369, encoded by nadE [Rv2438c].
- GLN + NAAD + ATP → AMP + GLU + NAD + PPi in the cytosol. R370, encoded by nadE [Rv2438c].
- GLU + OMVAL ⇌ VAL + AKG in the cytosol. R214, encoded by ilvE [Rv2210c].
- GLU + OXOMETHYLPENTANOATE ⇌ ILE + AKG in the cytosol. R219, encoded by ilvE [Rv2210c].
- MOP + GLU ⇌ LEU + AKG in the cytosol. R224, encoded by ilvE [Rv2210c].
- SAOPIM + GLU ⇌ SDAPIM + AKG in the cytosol. R235, encoded by argD [Rv1655] or dapC [Rv0858c].
- GLU + PHP ⇌ 3PSER + AKG in the cytosol. R248, encoded by serC [Rv0884c].
- 3PSER → SER + PI in the cytosol. R249, encoded by serB2 [Rv3042c].
- SER + THF ⇌ METTHF + GLY in the cytosol. R185, encoded by glyA1 [Rv1093] or glyA2 [Rv0070c].
- GLY + LIPOYLPROTEIN → SAP + CO2 in the cytosol. R186, encoded by gcvB [Rv1832].
- SAP + THF → NH3 + METTHF + DHLIPOYLPROTEIN in the cytosol. R184, encoded by gcvT [Rv2211c].
- NAD + DHLIPOYLPROTEIN ⇌ NADH + LIPOYLPROTEIN in the cytosol. R187, encoded by lpdC [Rv0462] or lpdA [Rv3303c].
- NADP + METTHF ⇌ METHF + NADPH in the cytosol. R106, encoded by folD [Rv3356c].
- METHF ⇌ FTHF in the cytosol. R107, encoded by folD [Rv3356c].
- FTHF + GAR → FGAR + THF in the cytosol. R315, encoded by purN [Rv0956].
- FGAR + GLN + ATP → GLU + FGAM + ADP + PI in the cytosol. R316, encoded by purL [Rv0803].
- FGAM + ATP → AIR + ADP + PI in the cytosol. R317, encoded by purM [Rv0809].
- AIR + HCO3 + ATP → CAIR + ADP + PI in the cytosol. R318, encoded by purK [Rv3276c].
- CAIR + ASP + ATP → SAICAR + ADP + PI in the cytosol. R319, encoded by purC [Rv0780].
- AIR → AHMMP in the cytosol. R467, encoded by thiC [Rv0423c].
- AHMMP + ATP → AMPMP + ADP in the cytosol. R468, encoded by thiD [Rv0422c].
- AMPMP + ATP → MAHMPPP + ADP in the cytosol. R469, encoded by thiD [Rv0422c].
- MAHMPPP + MPET → THIP + PPi in the cytosol. R472, encoded by thiE [Rv0414c].
- THIP → THI + PI in the cytosol. R473, encoded by unknown gene.
- X5P + R5P + 0.001 THI → G3P + S7P in the cytosol. R93, encoded by tkt [Rv1449c].
- G3P + S7P + 0.001 THI → X5P + R5P in the cytosol. R94, encoded by tkt [Rv1449c].
- RL5P ⇌ R5P in the cytosol. R91, encoded by rpiB [Rv2465c].
- R1P ⇌ R5P in the cytosol. R92, encoded by pgmA [Rv3068c].
- R5P + ATP ⇌ PRPP + AMP in the cytosol. R287, encoded by prsA [Rv1017c].
- PRPP + ATP → PRBATP + PPi in the cytosol. R261, encoded by hisG [Rv2121c].
- PRBATP → PRBAMP + PPi in the cytosol. R262, encoded by hisE [Rv2122c].
- PRBAMP → PRFP in the cytosol. R263, encoded by hisI [Rv1606].
- PRFP → PRLP in the cytosol. R264, encoded by hisA [Rv1603].
- GLN + PRLP → GLU + DIMGP + AICAR in the cytosol. R265, encoded by hisH [Rv1602].
- DIMGP → IMACP in the cytosol. R266, encoded by hisB [Rv1601].
- IMACP + GLU ⇌ HISOLP + AKG in the cytosol. R267, encoded by hisC2 [Rv3772] or hisC1 [Rv1600].
- PHPYR + GLU ⇌ AKG + PHE in the cytosol. R284, encoded by aspB [Rv3565] or aspC [Rv0337c].
- 4HPP + GLU ⇌ TYR + AKG in the cytosol. R286, encoded by aspB [Rv3565] or aspC [Rv0337c].
- AKG + ICHOR → PYR + SHCHC + CO2 in the cytosol. R413, encoded by menD [Rv0555].
- LAC + NAD ⇌ PYR + NADH in the cytosol. R70, encoded by serA2 [Rv0728c].
- LLAC + NAD ⇌ PYR + NADH in the cytosol. R71, encoded by lldD2 [Rv1872c] or Rv0694.
- PYR + BIOTIN-CO2 → OA + 0.999 BIOT in the cytosol. R100, encoded by pca [Rv2967c].
- BIOT + ATP → BIOTIN-BCCP + AMP + PPi in the cytosol. R426, encoded by birA [Rv3279c].
- BIOTIN-BCCP + HCO3 + ATP → BIOTIN-CO2 + ADP + PI in the cytosol. R427, encoded by accA1 [Rv2501c] or accA2 [Rv0973c] or accA3 [Rv3285].
- PROPIONYLCOA + BIOTIN-CO2 → SMMALONYLCOA + 0.999 BIOT in the cytosol. R156, encoded by accD3 [Rv0904c] or accD1 [Rv2502c] or accD2 [Rv0974c] or accD3 [Rv0904c] or accD4 [Rv3799c] or accD5 [Rv3280] or accD6 [Rv2247].
- SMMALONYLCOA → PROPIONYLCOA + CO2 in the cytosol. R80, encoded by accD2 [Rv0974c] or accD5 [Rv3280].
- PROPIONYLP + COA ⇌ PROPIONYLCOA + PI in the cytosol. R78, encoded by pta [Rv0408].
- PROPIONYLCOA + MK → ACRCOA + MKH2 in the cytosol. R86, encoded by fadE23 [Rv3140].
- MKH2 + NO3 + 0.001 MOLYBDENUM → MK + NO2 + 2 H in the cytosol. R114, encoded by (narG [Rv1161] and narH [Rv1162] and narI [Rv1164] and narJ [Rv1163]) or narX [Rv1736c].
- GL3P + MK → DHAP + MKH2 in the cytosol. R4, encoded by glpD2 [Rv3302c] or glpD1 [Rv2249c].
- DHAP + NADH ⇌ NAD + GL3P in the cytosol. R591, encoded by gpdA2 [Rv2982c] or Rv0564.
- 0.2 HEXADECANOYL-COA + 0.1 9-HEXADECENOYL-COA + 0.1 OCTADECANOYL-COA + 0.1 9-OCTADECENOYL-COA + 0.1 EICOSANOYL-COA + 0.1 TETRACOSANOYL-COA + 0.1 HEXACOSANOYL-COA + 0.1 NONADECANOYL-COA + 0.1 PENTADECANOYL-COA + GL3P → AGL3P + COA in the cytosol. R583, encoded by plsB2 [Rv2482c] or plsB1 [Rv1551].
- AGL3P + 0.2 HEXADECANOYL-COA + 0.1 9-HEXADECENOYL-COA + 0.1 OCTADECANOYL-COA + 0.1 9-OCTADECENOYL-COA + 0.1 EICOSANOYL-COA + 0.1 TETRACOSANOYL-COA + 0.1 HEXACOSANOYL-COA + 0.1 NONADECANOYL-COA + 0.1 PENTADECANOYL-COA → PA + COA in the cytosol. R587, encoded by plsC [Rv2483c] or Rv2182c.
- PA → DAG + PI in the cytosol. R571, encoded by unknown gene.
- DAG → MAG + 0.2 HEXADECANOATE + 0.1 OCTADECANOATE + 0.1 9-OCTADECENOATE + 0.1 EICOSANOATE + 0.1 tetracosanoate + 0.1 HEXACOSANOATE + 0.1 PENTADECANOATE + 0.1 NONADECANOATE in the cytosol. R573, encoded by unknown gene.
- 9-OCTADECENOATE + COA + ATP → 9-OCTADECENOYL-COA + AMP + PPi in the cytosol. R544, encoded by fadD34 [Rv0035] or fadD10 [Rv0099] or fadD7 [Rv0119] or fadD5 [Rv0166] or fadD4 [Rv0214] or fadD2 [Rv0270] or Rv0275c or fadD30 [Rv0404] or fadD8 [Rv0551c] or Rv0852 or fadD14 [Rv1058] or fadD21 [Rv1185c] or fadD36 [Rv1193] or fadD6 [Rv1206] or mbtM [Rv1345] or fadD12 [Rv1427c] or fadD25 [Rv1521] or fadD24 [Rv1529] or fadD1 [Rv1750c] or fadD31 [Rv1925] or fadD15 [Rv2187] or fadD35 [Rv2505c] or fadD9 [Rv2590] or fadD26 [Rv2930] or fadD28 [Rv2941] or fadD22 [Rv2948c] or fadD29 [Rv2950c] or fadD13 [Rv3089] or fadD17 [Rv3506] or fadD18 [Rv3513c] or fadD19 [Rv3515c] or fadD3 [Rv3561] or fadD32 [Rv3801c] or fadD23 [Rv3826].
- 9-OCTADECENOYL-ACP + COA ⇌ 9-OCTADECENOYL-COA + ACP in the cytosol. R514, encoded by (fabD [Rv2243] or fabD2 [Rv0649]) and acpM [Rv2244].
- 9-OCTADECENOYL-COA + FAD + NAD + COA → 9-HEXADECENOYL-COA + FADH2 + NADH + ACCOA in the cytosol. R565, encoded by (fadE1 [Rv0131c] or fadE2 [Rv0154c] or Rv0215c or fadE4 [Rv0231] or fadE5 [Rv0244c] or fadE6 [Rv0271c] or fadE7 [Rv0400c] or fadE9 [Rv0752c] or fadE10 [Rv0873] or fadE12 [Rv0972c] or fadE13 [Rv0975c] or mbtN [Rv1346] or fadE15 [Rv1467c] or fadE16 [Rv1679] or fadE18 [Rv1933c] or fadE17 [Rv1934c] or fadE20 [Rv2724c] or fadE21 [Rv2789c] or fadE22 [Rv3061c] or fadE24 [Rv3139] or fadE23 [Rv3140] or fadE25 [Rv3274c] or fadE26 [Rv3504] or fadE27 [Rv3505] or fadE29 [Rv3543c] or fadE28 [Rv3544c] or fadE30 [Rv3560c] or fadE31 [Rv3562] or fadE32 [Rv3563] or fadE33 [Rv3564] or fadE34 [Rv3573c] or fadE36 [Rv3761c] or fadE35 [Rv3797] or fadE8 [Rv0672] or fadE19 [Rv2500c]) and (echA1 [Rv0222] or echA2 [Rv0456c] or echA3 [Rv0632c] or echA4 [Rv0673] or echA5 [Rv0675] or echA7 [Rv0971c] or echA8 [Rv1070c] or echA9 [Rv1071c] or echA11 [Rv1141c] or echA10 [Rv1142c] or echA12 [Rv1472] or echA13 [Rv1935c] or echA14 [Rv2486] or echA15 [Rv2679] or echA16 [Rv2831] or echA17 [Rv3039c] or echA19 [Rv3516] or echA20 [Rv3550] or echA21 [Rv3774] or echA6 [Rv0905] or Rv3374 or echA18 [Rv3373]) and (fadB2 [Rv0468] or fadB3 [Rv1715] or fadB5 [Rv1912c] or fadB4 [Rv3141]) and (fadA2 [Rv0243] or fadA3 [Rv1074c] or fadA5 [Rv3546] or fadA6 [Rv3556c] or fadA4 [Rv1323] or Rv0859).
- 9-HEXADECENOYL-ACP + COA ⇌ 9-HEXADECENOYL-COA + ACP in the cytosol. R512, encoded by (fabD [Rv2243] or fabD2 [Rv0649]) and acpM [Rv2244].
- 9-HEXADECENOYL-COA + FAD + NAD + COA → CIS-DELTA-5-TETRADECANOYL-COA + FADH2 + NADH + ACCOA in the cytosol. R566, encoded by (fadE1 [Rv0131c] or fadE2 [Rv0154c] or Rv0215c or fadE4 [Rv0231] or fadE5 [Rv0244c] or fadE6 [Rv0271c] or fadE7 [Rv0400c] or fadE9 [Rv0752c] or fadE10 [Rv0873] or fadE12 [Rv0972c] or fadE13 [Rv0975c] or mbtN [Rv1346] or fadE15 [Rv1467c] or fadE16 [Rv1679] or fadE18 [Rv1933c] or fadE17 [Rv1934c] or fadE20 [Rv2724c] or fadE21 [Rv2789c] or fadE22 [Rv3061c] or fadE24 [Rv3139] or fadE23 [Rv3140] or fadE25 [Rv3274c] or fadE26 [Rv3504] or fadE27 [Rv3505] or fadE29 [Rv3543c] or fadE28 [Rv3544c] or fadE30 [Rv3560c] or fadE31 [Rv3562] or fadE32 [Rv3563] or fadE33 [Rv3564] or fadE34 [Rv3573c] or fadE36 [Rv3761c] or fadE35 [Rv3797] or fadE8 [Rv0672] or fadE19 [Rv2500c]) and (echA1 [Rv0222] or echA2 [Rv0456c] or echA3 [Rv0632c] or echA4 [Rv0673] or echA5 [Rv0675] or echA7 [Rv0971c] or echA8 [Rv1070c] or echA9 [Rv1071c] or echA11 [Rv1141c] or echA10 [Rv1142c] or echA12 [Rv1472] or echA13 [Rv1935c] or echA14 [Rv2486] or echA15 [Rv2679] or echA16 [Rv2831] or echA17 [Rv3039c] or echA19 [Rv3516] or echA20 [Rv3550] or echA21 [Rv3774] or echA6 [Rv0905] or Rv3374 or echA18 [Rv3373]) and (fadB2 [Rv0468] or fadB3 [Rv1715] or fadB5 [Rv1912c] or fadB4 [Rv3141]) and (fadA2 [Rv0243] or fadA3 [Rv1074c] or fadA5 [Rv3546] or fadA6 [Rv3556c] or fadA4 [Rv1323] or Rv0859).
- COA + ACETYLP ⇌ ACCOA + PI in the cytosol. R76, encoded by pta [Rv0408].
- GLX + ACCOA → MAL + COA in the cytosol. R103, encoded by glcB [Rv1837c].
- MAL + NAD → PYR + NADH + CO2 in the cytosol. R72, encoded by mez [Rv2332].
- HYDROXYAKG ⇌ GLX + PYR in the cytosol. R141, encoded by htrA [Rv1223].
- 2 PYR + 0.001 THI → ACLAC + CO2 in the cytosol. R211, encoded by ilvN [Rv3002c] and ilvB1 [Rv3003c].
- ACLAC + NADPH → DHMVA + NADP in the cytosol. R212, encoded by ilvC [Rv3001c].
- DHMVA → OMVAL in the cytosol. R213, encoded by ilvD [Rv0189c].
- LIPO + OMVAL → IBUTLIPO + CO2 in the cytosol. R168, encoded by bkdA [Rv2497c] and bkdB [Rv2496c].
- IBUTLIPO + COA ⇌ DLIPO + IBUTCOA in the cytosol. R169, encoded by bkdC [Rv2495c].
- NAD + DLIPO ⇌ LIPO + NADH in the cytosol. R54, encoded by lpdC [Rv0462].
- LIPO + OXOMETHYLPENTANOATE → 2MBUTLIPO + CO2 in the cytosol. R150, encoded by bkdA [Rv2497c] and bkdB [Rv2496c].
- 2MBUTLIPO + COA ⇌ 2MBUTCOA + DLIPO in the cytosol. R151, encoded by bkdC [Rv2495c].
- MK + 2MBUTCOA → MKH2 + 2MBECOA in the cytosol. R152, encoded by fadE23 [Rv3140].
- 2MBECOA → HMBUTCOA in the cytosol. R153, encoded by echA8 [Rv1070c] or echA6 [Rv0905] or echA14 [Rv2486] or echA12 [Rv1472].
- HMBUTCOA + NAD → MAACCOA + NADH in the cytosol. R154, encoded by echA21 [Rv3774] or Rv1144.
- COA + MAACCOA ⇌ PROPIONYLCOA + ACCOA in the cytosol. R155, encoded by fadA3 [Rv1074c].
- OMVAL + ACCOA → IPPMAL + COA in the cytosol. R220, encoded by leuA [Rv3710].
- IPPMAL ⇌ CBHCAP in the cytosol. R221, encoded by leuC [Rv2988c] and leuD [Rv2987c].
- CBHCAP + NAD → OICAP + NADH in the cytosol. R222, encoded by leuB [Rv2995c].
- OICAP → MOP + CO2 in the cytosol. R223, encoded by unknown gene.
- MOP + LIPO → 3MBUTLIPO + CO2 in the cytosol. R160, encoded by bkdB [Rv2496c] and bkdA [Rv2497c].
- 3MBUTLIPO + COA ⇌ 3MBUTCOA + DLIPO in the cytosol. R161, encoded by bkdC [Rv2495c].
- MK + 3MBUTCOA → MKH2 + 3MBECOA in the cytosol. R162, encoded by fadE23 [Rv3140].
- 3MBECOA + BIOTIN-CO2 → MGLUTCOA + 0.999 BIOT in the cytosol. R163, encoded by accD3 [Rv0904c] or accD1 [Rv2502c] or accD2 [Rv0974c] or accD3 [Rv0904c] or accD4 [Rv3799c] or accD5 [Rv3280] or accD6 [Rv2247].
- MGLUTCOA → HMGLUTCOA in the cytosol. R164, encoded by unknown gene.
- HMGLUTCOA → ACCOA + ACTAC in the cytosol. R165, encoded by unknown gene.
- SER + ACCOA ⇌ ASER + COA in the cytosol. R250, encoded by cysE [Rv2335].
- H2S + ASER → CYS + AC in the cytosol. R251, encoded by cysK1 [Rv2334] or cysM [Rv1336].
- AC + COA + ATP → ACCOA + AMP + PPi in the cytosol. R67, encoded by acs [Rv3667].
- ACCOA + HSER ⇌ OAHSER + COA in the cytosol. R252, encoded by metA [Rv3341].
- OAHSER + CYS → AC + LLCT in the cytosol. R253, encoded by metB [Rv1079].
- AC + ATP → ACETYLP + ADP in the cytosol. R75, encoded by ackA [Rv0409].
- ACETYLP → AC + PI in the cytosol. R77, encoded by acyP [Rv2922A].
- LLCT → HCYS + PYR + NH3 in the cytosol. R241, encoded by MT3443.
- SAM + HCYS → SAH + MET in the cytosol. R242, encoded by mmuM [Rv2458].
- MET + THF + 0.002 COB-I → MTHF + HCYS + 0.001 COB-II in the cytosol. R244, encoded by metH [Rv2124c].
- COB-II + NADH ⇌ COB-I + NAD in the cytosol. R458, encoded by unknown gene.
- MTHF + HCYS + 0.002 COB-I → MET + THF + 0.001 COB-II in the cytosol. R243, encoded by metH [Rv2124c].
- COB-III + NADH ⇌ COB-II + NAD in the cytosol. R459, encoded by unknown gene.
- MTHF + HCYS ⇌ MET + THF in the cytosol. R245, encoded by metE [Rv1133c].
- MET + ATP → SAM + PPi + PI in the cytosol. R259, encoded by metK [Rv1392].
- dUMP + FADH2 + METTHF ⇌ DTMP + THF + FAD in the cytosol. R302, encoded by thyX [Rv2754c].
- dUMP + METTHF ⇌ DTMP + DHF in the cytosol. R303, encoded by thyA [Rv2764c].
- DHF + NADPH → THF + NADP in the cytosol. R408, encoded by dfrA [Rv2763c].
- GLU + THF + ATP → THFG + ADP + PI in the cytosol. R409, encoded by folC [Rv2447c].
- THFG → THF + GLU in the cytosol. R410, encoded by unknown gene.
- DHPT + GLU + ATP → DHF + ADP + PI in the cytosol. R407, encoded by folC [Rv2447c].
- ATP + GLU → TRNA-GLU + AMP + PPi in the cytosol. R428, encoded by gltS [Rv2992c].
- TRNA-GLU + NADPH → GLU1SEMIALD + NADP in the cytosol. R429, encoded by hemA [Rv0509].
- GLU1SEMIALD → 5-Aminolevulinate in the cytosol. R430, encoded by hemL [Rv0524].
- 2 5-Aminolevulinate → PORPHOBILILOGIN in the cytosol. R431, encoded by hemB [Rv0512].
- 4 PORPHOBILILOGIN → Hydroxymethylbilane + 4 NH3 in the cytosol. R432, encoded by hemC [Rv0510].
- Hydroxymethylbilane → UroporphyrinogenIII in the cytosol. R433, encoded by hemD [Rv0511].
- UroporphyrinogenIII → COPROPORPHYRINOGEN-III + 4 CO2 in the cytosol. R434, encoded by hemE [Rv2678c].
- COPROPORPHYRINOGEN-III + 2 O2 → ProtoporphyrinogenIX + 2 H2O2 + 2 CO2 in the cytosol. R435, encoded by unknown gene.
- ProtoporphyrinogenIX + 1.5 O2 → PROTOPORPHYRIN-IX in the cytosol. R437, encoded by Rv2677 or hemK [Rv1300].
- PROTOPORPHYRIN-IX + FE2 → PROTOHEME-FE2 in the cytosol. R438, encoded by hemZ [Rv1485].
- PROTOHEME-FE2 + FPP → HEME-FE2 + PPi in the cytosol. R439, encoded by unknown gene.
- MKH2 + 2 HEME-FE3 ⇌ MK + 2 HEME-FE2 in the cytosol. R125, encoded by (qcrC [Rv2194] and qcrA [Rv2195] and qcrB [Rv2196] and qcrB [Rv2196] and Rv1451 and Rv1456c and fixA [Rv3029c] and fixB [Rv3028c] and ctaC [Rv2200c] and ctaD [Rv3043c] and ctaE [Rv2193] and ctaD [Rv3043c] and cydA [Rv1623c] and cydB [Rv1622c]) or (cydA [Rv1623c] and cydB [Rv1622c]).
- 2 HEME-FE2 + 0.5 O2 → 2 HEME-FE3 + 6 H in the cytosol. R126, encoded by (qcrC [Rv2194] and qcrA [Rv2195] and qcrB [Rv2196] and qcrB [Rv2196] and Rv1451 and Rv1456c and fixA [Rv3029c] and fixB [Rv3028c] and ctaC [Rv2200c] and ctaD [Rv3043c] and ctaE [Rv2193] and ctaD [Rv3043c]) and (cydA [Rv1623c] and cydB [Rv1622c]).
- 0.188 NAD + 0.168 NADP + 0.163 COA + 0.012 ACP + 0.012 LIPO + 0.012 MBT-HOLO + 0.146 MK + 0.274 FMN + 0.159 FAD + 0.163 MAS + 0.01 HEME-FE2 + 0.01 HEME-FE3 + 0.001 FE2 + 0.001 FE3 + 0.001 FERO + 0.001 FERI + 0.01 SPRMD + 0.01 MTR1P → SMALLMOLECULES in the cytosol. SM_MOL, encoded by unknown gene.
- 2 HEME-FE2 + 0.5 O2 → 2 HEME-FE3 + 2 H in the cytosol. R127, encoded by cydA [Rv1623c] and cydB [Rv1622c].
- MK + NADH → MKH2 + NAD + 4 H in the cytosol. R119, encoded by nuoA [Rv3145] and nuoB [Rv3146] and nuoC [Rv3147] and nuoD [Rv3148] and nuoE [Rv3149] and nuoF [Rv3150] and nuoG [Rv3151] and nuoH [Rv3152] and nuoI [Rv3153] and nuoJ [Rv3154] and nuoK [Rv3155] and nuoL [Rv3156] and nuoM [Rv3157] and nuoN [Rv3158].
- MK + NADH → MKH2 + NAD in the cytosol. R120, encoded by ndh [Rv1854c] or ndhA [Rv0392c].
- MK + NADPH → MKH2 + NADP in the cytosol. R121, encoded by lpdA [Rv3303c].
- MK + IBUTCOA → MKH2 + MACRCOA in the cytosol. R170, encoded by fadE23 [Rv3140].
- MACRCOA → HIBUTCOA in the cytosol. R171, encoded by echA8 [Rv1070c] or echA6 [Rv0905] or echA14 [Rv2486] or echA12 [Rv1472].
- HIBUTCOA → HIBUT + COA in the cytosol. R172, encoded by unknown gene.
- HIBUT + NAD → METHYMALONATE + NADH in the cytosol. R173, encoded by Rv1144 or mmsB [Rv0751c].
- METHYMALONATE + NAD + COA → PROPIONYLCOA + NADH + CO2 in the cytosol. R174, encoded by mmsA [Rv0753c].
- PROPIONYLCOA + ACP → PROPIONYLACP + COA in the cytosol. R533, encoded by (fabD [Rv2243] or fabD2 [Rv0649]) and acpM [Rv2244].
- 6 MALACP + 12 NADPH + PROPIONYLACP → 12 NADP + 6 ACP + PENTADECANOYL-ACP + 6 CO2 in the cytosol. R534, encoded by fas [Rv2524c].
- ACCOA + ACP ⇌ COA + ACACP in the cytosol. R496, encoded by (fabD [Rv2243] or fabD2 [Rv0649]) and acpM [Rv2244].
- 2 MALACP + 4 NADPH + ACACP → 4 NADP + HEXANOYL-ACP + 2 ACP + 2 CO2 in the cytosol. R497, encoded by fas [Rv2524c].
- HEXANOYL-ACP + COA ⇌ Hexanoyl-CoA + ACP in the cytosol. R509, encoded by (fabD [Rv2243] or fabD2 [Rv0649]) and acpM [Rv2244].
- TETRADECANOYL-ACP + COA ⇌ Myristoyl-CoA + ACP in the cytosol. R510, encoded by (fabD [Rv2243] or fabD2 [Rv0649]) and acpM [Rv2244].
- HEXADECANOYL-ACP + COA ⇌ HEXADECANOYL-COA + ACP in the cytosol. R511, encoded by (fabD [Rv2243] or fabD2 [Rv0649]) and acpM [Rv2244].
- OCTADECANOYL-ACP + COA ⇌ OCTADECANOYL-COA + ACP in the cytosol. R513, encoded by (fabD [Rv2243] or fabD2 [Rv0649]) and acpM [Rv2244].
- EICOSANOYL-ACP + COA ⇌ EICOSANOYL-COA + ACP in the cytosol. R515, encoded by (fabD [Rv2243] or fabD2 [Rv0649]) and acpM [Rv2244].
- DOCOSANOYL-ACP + COA ⇌ DOCOSANOYL-COA + ACP in the cytosol. R516, encoded by (fabD [Rv2243] or fabD2 [Rv0649]) and acpM [Rv2244].
- TETRACOSANOYL-ACP + COA ⇌ TETRACOSANOYL-COA + ACP in the cytosol. R517, encoded by (fabD [Rv2243] or fabD2 [Rv0649]) and acpM [Rv2244].
- HEXACOSANOYL-ACP + COA ⇌ HEXACOSANOYL-COA + ACP in the cytosol. R518, encoded by (fabD [Rv2243] or fabD2 [Rv0649]) and acpM [Rv2244].
- OCTACOSANOYL-ACP + COA ⇌ OCTACOSANOYL-COA + ACP in the cytosol. R519, encoded by (fabD [Rv2243] or fabD2 [Rv0649]) and acpM [Rv2244].
- NONADECANOYL-ACP + COA ⇌ NONADECANOYL-COA + ACP in the cytosol. R520, encoded by (fabD [Rv2243] or fabD2 [Rv0649]) and acpM [Rv2244].
- HEPTADECANOYL-ACP + COA ⇌ HEPTADECANOYL-COA + ACP in the cytosol. R521, encoded by (fabD [Rv2243] or fabD2 [Rv0649]) and acpM [Rv2244].
- PENTADECANOYL-ACP + COA ⇌ PENTADECANOYL-COA + ACP in the cytosol. R522, encoded by (fabD [Rv2243] or fabD2 [Rv0649]) and acpM [Rv2244].
- HEXADECANOYL-ACP + AC1PIM1 ⇌ ACP + AC2PIM1 in the cytosol. R599, encoded by Rv2611c.
- HEXADECANOYL-ACP + AC2PIM1 ⇌ ACP + AC3PIM1 in the cytosol. R600, encoded by Rv2611c.
- HEXADECANOYL-ACP + AC3PIM1 ⇌ ACP + AC4PIM1 in the cytosol. R601, encoded by Rv2611c.
- HEXADECANOYL-ACP + AC1PIM2 ⇌ ACP + AC2PIM2 in the cytosol. R603, encoded by Rv2611c.
- HEXADECANOYL-ACP + AC2PIM2 ⇌ ACP + AC3PIM2 in the cytosol. R604, encoded by Rv2611c.
- HEXADECANOYL-ACP + AC3PIM2 ⇌ ACP + AC4PIM2 in the cytosol. R605, encoded by Rv2611c.
- HEXADECANOYL-ACP + AC1PIM3 ⇌ ACP + AC2PIM3 in the cytosol. R607, encoded by Rv2611c.
- HEXADECANOYL-ACP + AC2PIM3 ⇌ ACP + AC3PIM3 in the cytosol. R608, encoded by Rv2611c.
- HEXADECANOYL-ACP + AC3PIM3 ⇌ ACP + AC4PIM3 in the cytosol. R609, encoded by Rv2611c.
- HEXADECANOYL-ACP + AC3PIM5 ⇌ ACP + AC4PIM5 in the cytosol. R612, encoded by Rv2611c.
- PPM + AC4PIM5 → DPP + AC4PIM6 in the cytosol. R613, encoded by Rv1500.
- PPM + AC4PIM6 → DPP + AC4PIM7 in the cytosol. R614, encoded by unknown gene.
- 0.082 AC2PIM1 + 0.082 AC2PIM2 + 0.082 AC3PIM5 + 0.082 AC4PIM6 + 0.082 AC4PIM7 → PIMS in the cytosol. PIMS, encoded by unknown gene.
- GDPMAN + DPP → GDP + PPM in the cytosol. R14, encoded by ppm1 [Rv2051c].
- PPM + AC3PIM3 → DPP + AC3PIM4 in the cytosol. R610, encoded by unknown gene.
- PPM + AC3PIM4 → DPP + AC3PIM5 in the cytosol. R611, encoded by unknown gene.
- PRPP + DPP → PPi + DPPPR in the cytosol. R695, encoded by ubiA [Rv3806c].
- DPPPR → PI + DPPR in the cytosol. R696, encoded by unknown gene.
- DPPR → ARAFDPP in the cytosol. R697, encoded by dprE1 [Rv3790] and dprE2 [Rv3791].
- GALACTANDPP + ARAFDPP ⇌ ARA[1]GALACTANDPP + DPP in the cytosol. R705, encoded by aftA [Rv3792].
- ARA[1]GALACTANDPP + 70 ARAFDPP ⇌ ARABINOGALACTANDPP + 70 DPP in the cytosol. R706, encoded by embA [Rv3794] or embB [Rv3795].
- 30 PEPTIDOGLYCAN + ARABINOGALACTANDPP → ARABINOGALACTAN_PEPTIDOGLYCAN + DPP in the cytosol. R731, encoded by unknown gene.
- 0.008 ARABINOGALACTAN_PEPTIDOGLYCAN + 0.238 TREHALOSEMONOMYCOLATE → MAPC + 0.238 TRE in the cytosol. MAPC, encoded by fbpA [Rv3804c] and fbpB [Rv1886c] and fbpC [Rv0129c].
- MLT ⇌ TRE in the cytosol. R30, encoded by unknown gene.
- TRE + PAPS → TRE-S + PAP in the cytosol. R668, encoded by Rv3529c or Rv1373 or Rv2267c.
- PAP → AMP + PI in the cytosol. R113, encoded by unknown gene.
- TRE-S + 0.333 HEXADECANOYL-COA + 0.333 OCTADECANOYL-COA + 0.333 EICOSANOYL-COA → ACYL-TRE-S-COA in the cytosol. R669, encoded by unknown gene.
- ACYL-TRE-S-COA + HYDROXYPHTHIOCERANOYL-COA → SL1278-CYTO + 2 COA in the cytosol. R670, encoded by unknown gene.
- SL1278-CYTO → SL1278-WALL in the cytosol. R671, encoded by mmpL8 [Rv3823c].
- 0.325 SL1278-WALL + 0.325 HYDROXYPHTHIOCERANOYL-COA + 0.325 PTHIOCERANOYL-COA → SL-1 + 0.65 COA in the cytosol. SL-1, encoded by unknown gene.
- DPP + UDPNAG → NAGDPP + UMP in the cytosol. R700, encoded by unknown gene.
- NAGDPP + DTDPRHAM → RHAMNAGDPP + DTDP in the cytosol. R701, encoded by wbbL1 [Rv3265c] or wbbL2 [Rv1525].
- DTMP + ATP ⇌ DTDP + ADP in the cytosol. R304, encoded by tmk [Rv3247c].
- DTDP + ATP ⇌ DTTP + ADP in the cytosol. R305, encoded by ndkA [Rv2445c].
- G1P + DTTP → DTDPGLC + PPi in the cytosol. R707, encoded by rmlA [Rv0334].
- DTDPGLC ⇌ DTDP4DH6DGLC in the cytosol. R708, encoded by rmlB [Rv3464] or galE1 [Rv3634c] or Rv3468 or Rv3784.
- DTDP4DH6DGLC → DTDP4DH6DMAN in the cytosol. R709, encoded by rmlC [Rv3465].
- DTDP4DH6DMAN + NADPH → DTDPRHAM + NADP in the cytosol. R710, encoded by whiB2 [Rv3260c].
- PHDIM + DTDPRHAM → PHDIMRHAM1 + DTDP in the cytosol. R661, encoded by Rv2962c.
- 0.259 MYCOSIDE_B + 0.259 GDPFUC + 0.259 DTDP + 0.778 SAM → PGL-TB + 0.778 SAH in the cytosol. PGL, encoded by Rv2957.
- PHDIMRHAM1 + DTDPRHAM → PHDIMRHAM2 + DTDP in the cytosol. R662, encoded by Rv2958c.
- PHDIMRHAM2 + SAM → MYCOSIDE_B + SAH in the cytosol. R663, encoded by Rv2959c.
- 0.557 DTTP + 1.061 dGTP + 1.061 dCTP + 4.44 ATP + 0.557 dATP → DNA + 4.44 ADP + 4.44 PI + 3.24 PPi in the cytosol. DNA, encoded by unknown gene.
- RHAMNAGDPP + 30 UDPGALF ⇌ GALACTANDPP + 30 UDP in the cytosol. R702, encoded by glfT2 [Rv3808c].
- UMP + ATP ⇌ UDP + ADP in the cytosol. R293, encoded by cmk [Rv1712].
- UMP + PPi → URA + PRPP in the cytosol. R311, encoded by upp [Rv3309c].
- AN + PRPP → NPRAN + PPi in the cytosol. R278, encoded by trpD [Rv2192c].
- NPRAN → CPAD5P in the cytosol. R279, encoded by hisA [Rv1603].
- CPAD5P → IGP + CO2 in the cytosol. R280, encoded by trpC [Rv1611].
- SER + IGP → TRP + G3P in the cytosol. R281, encoded by trpA [Rv1613] and trpB [Rv1612].
- G3P + F6P + 0.001 THI → X5P + E4P in the cytosol. R96, encoded by tkt [Rv1449c].
- X5P + E4P + 0.001 THI → G3P + F6P in the cytosol. R95, encoded by tkt [Rv1449c].
- MAN6P ⇌ F6P in the cytosol. R11, encoded by manA [Rv3255c].
- bDG6P ⇌ F6P in the cytosol. R39, encoded by pgi [Rv0946c].
- G6P ⇌ F6P in the cytosol. R40, encoded by pgi [Rv0946c].
- F6P + ATP → FDP + ADP in the cytosol. R41, encoded by pfkA [Rv3010c] or pfkB [Rv2029c].
- FDP → F6P + PI in the cytosol. R43, encoded by glpX [Rv1099c].
- F6P + ATP → FDP + ADP in the cytosol. R42, encoded by pfkB [Rv2029c].
- G3P + S7P ⇌ E4P + F6P in the cytosol. R97, encoded by tal [Rv1448c].
- PEP + E4P → 3DDAH7P + PI in the cytosol. R270, encoded by aroG [Rv2178c].
- 3DDAH7P → DQT + PI in the cytosol. R271, encoded by aroB [Rv2538c].
- DQT → DHSK in the cytosol. R272, encoded by aroD [Rv2537c].
- NADPH + DHSK → SME + NADP in the cytosol. R273, encoded by aroE [Rv2552c].
- SME + ATP → SME3P + ADP in the cytosol. R274, encoded by aroK [Rv2539c].
- PEP + SME3P → 3PSME + PI in the cytosol. R275, encoded by aroA [Rv3227].
- 3PSME → CHOR + PI in the cytosol. R276, encoded by aroF [Rv2540c].
- CHOR + GLN → AN + GLU + PYR in the cytosol. R277, encoded by trpE [Rv1609].
- F420-0 + 5 ATP + 5 GLU → F420 in the cytosol. R479, encoded by fbiA [Rv3261] and Rv3263.
- G6P + NADP + 0.001 F420 → D6PGL + NADPH in the cytosol. R87, encoded by zwf2 [Rv1447c] or zwf1 [Rv1121].
- D6PGL → D6PGC in the cytosol. R88, encoded by devB [Rv1445c].
- D6PGC + NADP → RL5P + NADPH + CO2 in the cytosol. R89, encoded by gnd2 [Rv1122] or gnd1 [Rv1844c].
- RL5P ⇌ X5P in the cytosol. R90, encoded by rpe [Rv1408].
- RL5P → DB4P + FOR in the cytosol. R385, encoded by ribA1 [Rv1940].
- DB4P + A6RP → D8RL + PI in the cytosol. R386, encoded by ribH [Rv1416].
- 2 D8RL → RIBFLAV + A6RP in the cytosol. R387, encoded by ribC [Rv1412].
- A6RP + 4HPP → FO + NH3 in the cytosol. R477, encoded by fbiC [Rv1173].
- FO + LPPG → F420-0 + GMP in the cytosol. R478, encoded by fbiA [Rv3261] and fbiB [Rv3262].
- GMP + dATP ⇌ GDP + dADP in the cytosol. R328, encoded by gmk [Rv1389].
- dADP + ATP ⇌ ADP + dATP in the cytosol. R354, encoded by ndkA [Rv2445c].
- GMP + ATP ⇌ GDP + ADP in the cytosol. R357, encoded by gmk [Rv1389].
- RIBFLAV + ATP → ADP + FMN in the cytosol. R388, encoded by ribF [Rv2786c].
- ATP + FMN → FAD + PPi in the cytosol. R389, encoded by ribF [Rv2786c].
- FOR + NAD → NADH + CO2 in the cytosol. R32, encoded by fdhF [Rv2900c].
- GLN + F6P ⇌ GLU + GA6P in the cytosol. R712, encoded by glmS [Rv3436c].
- GA6P ⇌ F6P + NH3 in the cytosol. R714, encoded by unknown gene.
- GA1P ⇌ GA6P in the cytosol. R715, encoded by pgmA [Rv3068c].
- GLU → DGLU in the cytosol. R713, encoded by murI [Rv1338].
- UDP[NAM:NGM]ALA + ATP + DGLU → UDP[NAM:NGM]ALAGLU + ADP + PI in the cytosol. R724, encoded by murD [Rv2155c].
- UDP[NAM:NGM]ALAGLU + ATP + MDAPIM → UDP[NAM:NGM]AGMDAPIM + ADP + PI in the cytosol. R725, encoded by murE [Rv2158c].
- UDP[NAM:NGM]AGMDAPIM + ALAALA + ATP → UDP[NAM:NGM]AGMDAPIMAA + ADP + PI in the cytosol. R726, encoded by murF [Rv2157c].
- UDP[NAM:NGM]AGMDAPIMAA + DPP ⇌ LIPID1 + UMP in the cytosol. R727, encoded by murX [Rv2156c].
- LIPID1 + UDPNAG → LIPID2 + UDP in the cytosol. R728, encoded by murG [Rv2153c].
- LIPID2 + NH3 + ATP → LIPID2-AMIDATED + ADP + PI in the cytosol. R729, encoded by unknown gene.
- LIPID2-AMIDATED → PEPTIDOGLYCAN + DPP in the cytosol. R730, encoded by unknown gene.
- 3.4 GLU + 3.4 GLN → P-L-GLX in the cytosol. P-L-GLX, encoded by glnA1 [Rv2220].
- PYR + OBUT → ABUT + CO2 in the cytosol. R216, encoded by ilvX [Rv3509c] or ilvG [Rv1820] or ilvB1 [Rv3003c] or (ilvB2 [Rv3470c] and ilvN [Rv3002c]).
- ABUT + NADPH → DIHYDROXYMETHYLPENTANOATE + NADP in the cytosol. R217, encoded by ilvC [Rv3001c].
- DIHYDROXYMETHYLPENTANOATE → OXOMETHYLPENTANOATE in the cytosol. R218, encoded by ilvD [Rv0189c].
- PYR + ASPSA → DIHYDRODIPICOLINATE in the cytosol. R232, encoded by dapA [Rv2753c].
- 2 DIHYDRODIPICOLINATE + NADPH + NADH → 2 TETRAHYDRODIPICOLINATE + NADP + NAD in the cytosol. R233, encoded by dapB [Rv2773c].
- TETRAHYDRODIPICOLINATE + SUCCOA → SAOPIM + COA in the cytosol. R234, encoded by dapD [Rv1201c].
- PYR + NADH + NH3 ⇌ ALA + NAD in the cytosol. R246, encoded by ald [Rv2780].
- PIMELOYL-COA + ALA → 8-AMINO7-OXONONANOATE + COA + CO2 in the cytosol. R420, encoded by bioF1 [Rv1569] and bioF2 [Rv0032].
- 8-AMINO7-OXONONANOATE + SAM → 7-8-DIAMINONONANOATE + SAM-2-OXOBUTANOATE in the cytosol. R421, encoded by bioA [Rv1568].
- 7-8-DIAMINONONANOATE + ATP + CO2 → Dethiobiotin + ADP in the cytosol. R423, encoded by bioD [Rv1570].
- Dethiobiotin + H2S + SAM → BIOT + DA in the cytosol. R424, encoded by bioB [Rv1589].
- DA + PI ⇌ AD + DR1P in the cytosol. R338, encoded by deoD [Rv3307].
- AD + PRPP → AMP + PPi in the cytosol. R333, encoded by apt [Rv2584c].
- AD + R1P ⇌ ADN + PI in the cytosol. R340, encoded by deoD [Rv3307].
- ADN → INS + NH3 in the cytosol. R344, encoded by add [Rv3313c].
- HYXN + R1P ⇌ INS + PI in the cytosol. R339, encoded by deoD [Rv3307].
- ADN + ATP ⇌ AMP + ADP in the cytosol. R351b, encoded by adoK [Rv2202c].
- DIN + PI ⇌ HYXN + DR1P in the cytosol. R337, encoded by deoD [Rv3307].
- DR1P ⇌ R5P in the cytosol. R338b, encoded by pgmA [Rv3068c].
- HYXN + PRPP → IMP + PPi in the cytosol. R335, encoded by hpt [Rv3624c].
- IMP + NAD → XMP + NADH in the cytosol. R355, encoded by guaB2 [Rv3411c] and guaB3 [Rv3410c] and guaB1 [Rv1843c].
- XMP + GLN + ATP → GLU + GMP + AMP + PPi in the cytosol. R356, encoded by guaA [Rv3396c].
- DA → DIN + NH3 in the cytosol. R345, encoded by add [Rv3313c].
- SAM-2-OXOBUTANOATE → SAM in the cytosol. R422, encoded by unknown gene.
- ALA ⇌ DALA in the cytosol. R698, encoded by alr [Rv3423c].
- 2 DALA + ATP → ALAALA + PI + ADP in the cytosol. R699, encoded by ddlA [Rv2981c].
- 0.7 UDPNGM + 0.3 UDPNAM + ATP + ALA ⇌ UDP[NAM:NGM]ALA + ADP + PI in the cytosol. R723, encoded by murC [Rv2152c].
- G3P + PYR → DX5P + CO2 in the cytosol. R678, encoded by dxs2 [Rv3379c] or dxs1 [Rv2682c].
- DX5P + TS-COSH-TYR → HEMT + TS-PROTEIN in the cytosol. R470, encoded by thiG [Rv0417].
- HEMT + ATP → MPET + ADP in the cytosol. R471, encoded by unknown gene.
- TS-PROTEIN → TS-COSH-TYR in the cytosol. R466, encoded by unknown gene.
- DX5P + NADPH → MDE4P + NADP in the cytosol. R679, encoded by dxr [Rv2870c].
- MDE4P + CTP → CDPMDE + PPi in the cytosol. R680, encoded by ispD [Rv3582c].
- CDPMDE + ATP → 2PCDPMDE + ADP in the cytosol. R681, encoded by ispE [Rv1011].
- 2PCDPMDE → MDECPP + CMP in the cytosol. R682, encoded by ispF [Rv3581c].
- MDECPP + NADH → HMB4PP + NAD in the cytosol. R683, encoded by gcpE [Rv2868c].
- HMB4PP + NADH → IPP + NAD in the cytosol. R684, encoded by Rv3382c or lytB2 [Rv1110].
- IPP ⇌ DMPP in the cytosol. R685, encoded by idi [Rv1745c].
- IPP + DMPP → GPP + PPi in the cytosol. R686, encoded by idsA1 [Rv3398c] or idsB [Rv3383c] or idsA2 [Rv2173].
- IPP + GPP → FPP + PPi in the cytosol. R687, encoded by Rv1086.
- IPP + FPP → GGPP + PPi in the cytosol. R688, encoded by idsA1 [Rv3398c].
- IPP + GGPP → PPPP + PPi in the cytosol. R689, encoded by idsA1 [Rv3398c].
- IPP + PPPP → HPPP + PPi in the cytosol. R690, encoded by unknown gene.
- IPP + HPPP → HEPPP + PPi in the cytosol. R691, encoded by grcC1 [Rv0562].
- IPP + HEPPP → OPP + PPi in the cytosol. R692, encoded by unknown gene.
- IPP + OPP → NPP + PPi in the cytosol. R693, encoded by unknown gene.
- NPP + DHN → DMK + PPi + CO2 in the cytosol. R417, encoded by menA [Rv0534c].
- SAM + DMK → MKH2 + SAH in the cytosol. R418, encoded by unknown gene.
- FPP + 7 IPP → DPP in the cytosol. R694, encoded by Rv2361c.
- CHOR ⇌ PHEN in the cytosol. R282, encoded by Rv1885c or Rv0948c.
- PHEN → PHPYR + CO2 in the cytosol. R283, encoded by pheA [Rv3838c].
- PHEN + NAD → 4HPP + NADH + CO2 in the cytosol. R285, encoded by tyrA [Rv3754].
- CHOR + GLN → GLU + ADCHOR in the cytosol. R403, encoded by trpG [Rv0013].
- ADCHOR → PABA + PYR in the cytosol. R404, encoded by Rv0812.
- PABA + AHHMD → DHPT + PPi in the cytosol. R405, encoded by folP1 [Rv3608c] or folP2 [Rv1207].
- AHHMP + PABA → DHPT in the cytosol. R406, encoded by folP1 [Rv3608c] or folP2 [Rv1207].
- CHOR ⇌ ICHOR in the cytosol. R412, encoded by entC [Rv3215] or mbtI [Rv2386c].
- ICHOR → SAL + PYR in the cytosol. R485, encoded by unknown gene.
- MBT-HOLO + SAL + ATP → MBTA-SAL + AMP + PPi in the cytosol. R487, encoded by mbtA [Rv2384].
- MBTA-SAL + MBTB-SER + MBTE-LYS + MBTF-LYS + MBTCD-HBA → MBT + 5 MBT-HOLO in the cytosol. R492, encoded by unknown gene.
- MBT-HOLO + SER + ATP → MBTB-SER + AMP + PPi in the cytosol. R488, encoded by mbtB [Rv2383c].
- MBT-HOLO + LYS + ATP → MBTE-LYS + AMP + PPi in the cytosol. R489, encoded by mbtE [Rv2380c].
- MBT-HOLO + LYS + ATP → MBTF-LYS + AMP + PPi in the cytosol. R490, encoded by mbtE [Rv2380c].
- MBT-HOLO + ACCOA + MALCOA → MBTCD-HBA + 2 COA in the cytosol. R491, encoded by mbtC [Rv2382c] and mbtD [Rv2381c].
- MBT + 2 ACCOA + 2 NADPH → MBTSEC + 2 COA + 2 NADP in the cytosol. R493, encoded by unknown gene.